Enzyme: tagatose-bisphosphate aldolase
EC 4.1.2.40
Class: Lyases > Carbon-carbon lyases > Aldehyde-lyases
Systematic name: D-tagatose 1,6-bisphosphate D-glyceraldehyde-3-phosphate-lyase (glycerone-phosphate-forming)
Also called: D-tagatose-1,6-bisphosphate triosephosphate lyase

## Reaction
* D-tagatose 1,6-bisphosphate = glycerone phosphate + D-glyceraldehyde 3-phosphate

## Reactions in KEGG
* D-Tagatose 1,6-bisphosphate <=> Glycerone phosphate + D-Glyceraldehyde 3-phosphate (R01069)

## Substrates
* D-tagatose 1,6-bisphosphate

## Products
* glycerone phosphate; D-glyceraldehyde 3-phosphate

## Pathways
* Galactose metabolism (map00052)
* Metabolic pathways (map01100)

## Comment
* Enzyme activity is stimulated by certain divalent cations. It is involved in the tagatose 6-phosphate pathway of lactose catabolism in bacteria.

## Orthologs
* tagatose 1,6-diphosphate aldolase GatY/KbaY (gatY-kbaY, K08302): E. coli gatY, kbaY
* tagatose 1,6-diphosphate aldolase (lacD, K01635)

## History
* EC 4.1.2.40 created 1999

## References
* Anderson RL and Markwell JP. D-Tagatose-1,6-bisphosphate aldolase (class II) from Klebsiella pneumoniae. Methods Enzymol 90 Pt E:232-4 (1982) PMID:6759854
* van Rooijen RJ et al. Molecular cloning, characterization, and nucleotide sequence of the tagatose 6-phosphate pathway gene cluster of the lactose operon of Lactococcus lactis. J Biol Chem 266:7176-81 (1991) PMID:1901863
